Candidate Homo sapiens genes, from OCR of the figure and alias matching: RPIA, G6PD, TKT, PFKFB3, RPE, SMS, SRM

Caption: (A) Angiogenic ECs rely on glycolysis, instead of oxidative metabolism, for ATP production and upregulate PFKFB3 to increase the conversion of glucose into lactate through glycolysis. Lactate is secreted and taken up through lactate transporters. High Lactate influx through MCT1 results in increased intracellular lactate levels that compete with α-ketoglutarate for PHD-2 binding, leading to HIF-1α stabilization and upregulation of pro-angiogenic genes. VEGFR-2 glycosylation is required for galectin-1-induced VEGF-independent signaling. (B) PAH ECs are metabolically characterized by high aerobic glycolysis and low oxidative metabolism. NO production through eNOS is impaired due to upregulation of arginase II and increased oxidative stress due to limited availability of MnSOD. In addition, several enzymes in the pentose phosphate pathway and polyamine biosynthesis pathway are differentially expressed in PAH ECs, but the importance of these findings remains to be determined (B). Green font / bold line: upregulated, red font / broken line: downregulated. For clarity, not all metabolites and enzymes of the depicted pathways are shown. Abbreviations: as in Fig . FGF: fibroblast growth factor; HIF: hypoxia-inducible factor; IL: interleukin; PHD: prolyl hydroxylase domain; R5P: ribose-5-phosphate; RPE: ribulose-5-phosphate 3-epimerase; RPIA: ribose-5-phosphate isomerase; Ru5P: ribulose-5-phosphate; SRM: spermidine synthase; VEGFR: vascular endothelial growth factor receptor; Xu5P: xylulose-5-phosphate.
Paper: Principles of targeting endothelial cell metabolism to treat angiogenesis and endothelial cell dysfunction in disease. Jermaine Goveia, et al. EMBO Mol Med. 2014 Sep;6(9):1105-1120. PMC4197858, Figure 2
Pathway figure: Principles of targeting endothelial cell metabolism to treat angiogenesis and endothelial cell dysfunction in disease
